Relations of Homo sapiens ACSS2 in KEGG, through Pathway Commons
These relations were computed from reaction records, so a cited paper may support only one of the underlying steps.

ACSS2 catalyses a step that follows the step catalysed by AACS [PMID 10843999, 12623130]; AARS2; ACAA1 [PMID 10843999]; ACHE [PMID 10843999]; ACOT4 [PMID 10843999, 16940157]; ADPRM; AK3; AMDHD2 [PMID 10843999, 12623130]; ASPA [PMID 10843999, 16669630, 17027983, 17194761]; AWAT2 [PMID 10843999, 15220349, 15671038, 16106050, 24799687, 28096191]; BCHE [PMID 10843999]; CARNS1; CARS2; CHAT [PMID 1339386, 10843999, 10861222, 12623130]; CPT1A [PMID 44, 1988962, 3955080, 7551818, 7977144, 8214594 and 40 more]; CPT1B [PMID 44, 1988962, 3955080, 7551818, 7977144, 8214594 and 39 more]; CPT1C [PMID 44, 1988962, 3955080, 7551818, 7977144, 8214594 and 32 more]; CPT2 [PMID 44, 1528846, 1988962, 3955080, 7551818, 7977144 and 33 more]; DARS1; ELOVL6 [PMID 10843999, 11567032, 19505953, 20937905, 21959040]; ENPP1 [PMID 3741411, 6884990, 10843999, 10884298, 12239217, 12543708 and 2 more]; ENTPD3; FARSA; FHIT; GARS1.
ACSS2 catalyses a step that follows the step catalysed by GCAT [PMID 10843999]; GNPAT [PMID 8186247, 9459311, 9536089, 10553003, 10843999, 12623130]; GNPNAT1 [PMID 10843999, 12623130, 18675810]; HARS2; IARS1; IARS2; KARS1; LARS2; LPCAT3 [PMID 10843999, 16243729, 16704971, 16864775, 17182612, 18195019 and 5 more]; LPGAT1 [PMID 10843999, 15485873, 16243729, 16704971, 16864775, 18458083]; MARS1; MBOAT1 [PMID 10843999, 18195019, 18287005, 18458083, 18772128, 18781350 and 1 more]; MBOAT7 [PMID 10843999, 18094042, 18772128]; NARS1; NUDT12 [PMID 3741411, 6884990, 10843999, 10884298, 12239217, 12543708 and 2 more]; NUDT2; NUDT5; NUDT9; PARS2; PDE10A; PDE11A; PDE1A; PDE1B; PDE1C; PDE2A.
ACSS2 catalyses a step that follows the step catalysed by PDE3A; PDE3B; PDE4A; PDE4B; PDE4C; PDE4D; PDE5A; PDE6A; PDE6B; PDE6C; PDE6D; PDE6G; PDE6H; PDE7A; PDE7B; PDE8A; PDE8B; PDE9A; RARS1; RARS2; SARS1; SARS2; SOAT1 [PMID 8049197, 8407899, 9020103, 9756920, 9857049, 10438503 and 6 more]; TAFAZZIN; TARS2.
ACSS2 catalyses a step that follows the step catalysed by VARS1; WARS2; YARS2.
ACSS2 catalyses a step that precedes the step catalysed by AACS [PMID 10843999, 12623130]; AASDHPPT; ACAA1 [PMID 10843999]; AWAT2; CARNS1; CHAT [PMID 1339386, 10843999, 10861222, 12623130]; CPT1A [PMID 10843999, 12623130, 20056909]; CPT1B [PMID 10843999, 12623130, 20056909]; CPT1C [PMID 10843999, 12623130, 20056909]; CPT2 [PMID 10843999, 12623130, 20056909]; ELOVL6; GCAT [PMID 10843999]; GNPNAT1 [PMID 10843999, 12623130, 18675810]; SOAT1.